Increased Ang II type 1 receptor (AT1R)
Key event 1852, AOP-Wiki

Level of organisation: Tissue
Upstream events: Increase plasma Ang II; Increased Angiotensin II
Downstream events: Increase, Reactive oxygen species

Part of:
- Inhibition of Angiotensin-converting enzyme 2 leading to liver fibrosis (AOP 383, as key event)
- Hyperactivation of ACE/Ang-II/AT1R axis leading to chronic kidney disease (AOP 384, as key event)